Relations between molecules in a Homo sapiens pathway from Biofactoid.
The pairs below are inferred automatically from reactions and complexes. Any citations are for those, not for the pair itself.

- AURKA interacts with WDR62 [PMID 26186194, 28514442, 32707033, 32989298, 33961781].
- KATNB1 interacts with WDR62 [PMID 26929214].

Genes (3): AURKA, KATNB1, WDR62

Pathway: WDR62 regulates spindle dynamics as an adaptor protein between TPX2/Aurora A and katanin.